OptFlux repository model AraGEM: Alanine transport
Organism: Arabidopsis thaliana
1 reaction.

- L-Alanine_c [cytosol] <-> L-Alanine_ext [external]. Ex9, no gene assigned. Closed in the default model.